Shikimate pathway in Arabidopsis thaliana
Subsystem of OptFlux repository model Arabidopsis_core_model, a genome-scale metabolic model of Arabidopsis thaliana. It holds 7 reactions and 10 genes.

1. DAHP synthase (DAHPS_h), EC 2.5.1.54
   H2O, water + Erythrose 4-phosphate + Phosphoenolpyruvate -> Orthophosphate + 3-Deoxy-D-arabino-heptulosonate-7-phosphate  (chloroplast)
   Genes: AT1G22410 or DHS1 or DHS2

2. DHQ synthase (DHQS_h), EC 4.2.3.4
   3-Deoxy-D-arabino-heptulosonate-7-phosphate -> Orthophosphate + 3-Dehydroquinate  (chloroplast)
   Genes: AT5G66120

3. DHQ dehydratase (DHQDH_h), EC 4.2.1.10
   3-Dehydroquinate -> H2O, water + 3-Dehydroshikimate  (chloroplast)
   Genes: MEE32

4. SA dehydrogenase (SADH_h), EC 1.1.1.25
   H+, proton + Nicotinamide adenine dinucleotide phosphate - reduced + 3-Dehydroshikimate -> Nicotinamide adenine dinucleotide phosphate + Shikimate  (chloroplast)
   Genes: MEE32

5. SA kinase (SAK_h), EC 2.7.1.71
   Adenosine triphosphate + Shikimate -> H+, proton + Adenosine diphosphate + Shikimate 3-phosphate  (chloroplast)
   Genes: SK1 or SK2

6. EPSP synthase (EPSPS_h), EC 2.5.1.19
   Phosphoenolpyruvate + Shikimate 3-phosphate -> Orthophosphate + 5-Enolpyruvyl-shikimate-3-phosphate  (chloroplast)
   Genes: AT2G45300 or AT1G48860

7. CHR synthase (CHRS_h), EC 4.2.3.5
   5-Enolpyruvyl-shikimate-3-phosphate -> Orthophosphate + Chorismate  (chloroplast)
   Genes: EMB1144